MNXR165724: phycocyanobilin:ferredoxin oxidoreductase

Reaction: 4 oxidized [2Fe-2S]-[ferredoxin] + (2R,3Z)-phycocyanobilin = 4 reduced [2Fe-2S]-[ferredoxin] + biliverdin IXalpha
Not balanced or not checked.
EC numbers: 1.3.7.5 (phycocyanobilin:ferredoxin oxidoreductase)

The same reaction in each source database:
- Rhea 15309: (2R,3Z)-phycocyanobilin + 4 oxidized [2Fe-2S]-[ferredoxin] = biliverdin IXalpha + 4 reduced [2Fe-2S]-[ferredoxin] + 4 H(+)
